DUSP22 (Homo sapiens): relations recorded in HumanCyc
These relations were computed from reaction records, so a cited paper may support only one of the underlying steps.

DUSP22 catalyses a step that precedes the step catalysed by GALNT1 [PMID 7592619, 8690719]; GALNT10; GALNT11; GALNT12; GALNT13; GALNT14; GALNT15; GALNT16; GALNT17; GALNT18; GALNT2; GALNT3; GALNT4; GALNT5; GALNT6; GALNT7; GALNT8; GALNT9; GALNTL6; OGT [PMID 2137449]; SELENOO [PMID 30270044]; TPST1 [PMID 9501187]; TPST2.